MNXR177939: testosterone 19-hydroxylase

Reaction: 19-hydroxytestosterone + Oxidized-Flavoproteins + H2O = testosterone + Reduced-Flavoproteins + O2
Not balanced or not checked.
Compounds:
- 19-hydroxytestosterone (MNXM1104220; chebi:798), C19H28O3, charge 0, SMILES C[C@]12CC[C@H]3[C@@H](CCC4=CC(=O)CC[C@@]43CO)[C@@H]1CC[C@@H]2O
- Oxidized-Flavoproteins (MNXM729102; seedM:cpd27744), C12H9N4O2*, charge 0, SMILES [*]N1C2=CC(C)=C(C)C=C2N=C2C(=O)NC(=O)N=C21
- H2O (WATER; mnx:WATER), H2O, charge 0, SMILES [H]O[H]
- testosterone (MNXM1363892; chebi:17347), C19H28O2, charge 0, SMILES C[C@]12CC[C@H]3[C@@H](CCC4=CC(=O)CC[C@@]43C)[C@@H]1CC[C@@H]2O
- Reduced-Flavoproteins (MNXM728243; seedM:cpd28070), C12H11N4O2*, charge 0, SMILES [*]N1C2=CC(C)=C(C)C=C2NC2C(=O)NC(=O)N=C21
- O2 (MNXM735438; chebi:15379), O2, charge 0, SMILES O=O
EC numbers: 1.14.14.1 (unspecific monooxygenase)

The same reaction in each source database:
- ModelSEED rxn26977 (testosterone 19-hydroxylase; RXN66-347.c): O2 + Testosterone + Reduced-Flavoproteins = H2O + H+ + 19-Hydroxytestosterone + Oxidized-Flavoproteins
- ModelSEED rxn37827 (testosterone 19-hydroxylase; RXN66-347.r): O2 + Testosterone + Reduced-Flavoproteins = H2O + H+ + 19-Hydroxytestosterone + Oxidized-Flavoproteins
